Protein: OTUD3 (OTU deubiquitinase 3)
Species: Homo sapiens
Database: PhosphoSitePlus regulatory sites
Protein type: DEUBIQUITINASE; EC 3.4.19.12
UniProt: Q5T2D3

Modified sites with a known effect (2):
- K129 acetylation: KHVASLAkPGTFAGN | domain OTU | function: enzymatic activity, induced | PMID 32679077; 35675783
- S326 phosphorylation: ENNKAQAsPSEENKA | function: molecular association, regulation | process: carcinogenesis, induced; cell growth, induced | protein binding: YY1 (induced) | note: Inhiqbits YY1 ubiquitination | PMID 38351178
